MNXR168745: reaction in the MetaNetX namespace

Reaction: NADH (MNXM10) + 3-oxohexanoyl-CoA (MNXM1104699) + H(+) (MNXM1) = (3R)-hydroxyhexanoyl-CoA (MNXM146686) + NAD(+) (MNXM8)
Mass and charge balanced.
Compounds:
- NADH (MNXM10; chebi:57945), C21H27N7O14P2, charge -2, SMILES NC(=O)C1=CN([C@@H]2O[C@H](COP(=O)([O-])OP(=O)([O-])OC[C@H]3O[C@@H](N4C=NC5=C4N=CN=C5N)[C@H](O)[C@@H]3O)[C@@H](O)[C@H]2O)C=CC1
- 3-oxohexanoyl-CoA (MNXM1104699; chebi:62418), C27H40N7O18P3S, charge -4, SMILES CCCC(=O)CC(=O)SCCNC(=O)CCNC(=O)[C@H](O)C(C)(C)COP(=O)([O-])OP(=O)([O-])OC[C@H]1O[C@@H](N2C=NC3=C2N=CN=C3N)[C@H](O)[C@@H]1OP(=O)([O-])[O-]
- H(+) (MNXM1; mnx:PROTON), H, charge 1, SMILES [H+]
- (3R)-hydroxyhexanoyl-CoA (MNXM146686; chebi:74280), C27H42N7O18P3S, charge -4, SMILES CCC[C@@H](O)CC(=O)SCCNC(=O)CCNC(=O)[C@H](O)C(C)(C)COP(=O)([O-])OP(=O)([O-])OC[C@H]1O[C@@H](N2C=NC3=C2N=CN=C3N)[C@H](O)[C@@H]1OP(=O)([O-])[O-]
- NAD(+) (MNXM8; chebi:57540), C21H26N7O14P2, charge -1, SMILES NC(=O)C1=CC=C[N+]([C@@H]2O[C@H](COP(=O)([O-])OP(=O)([O-])OC[C@H]3O[C@@H](N4C=NC5=C4N=CN=C5N)[C@H](O)[C@@H]3O)[C@@H](O)[C@H]2O)=C1

The same reaction in each source database:
- Rhea 45828: (3R)-hydroxyhexanoyl-CoA + NAD(+) = 3-oxohexanoyl-CoA + NADH + H(+)
